Reactions with no subsystem in Pseudomonas aeruginosa UCBPP-PA14
Subsystem of Pseudomonas aeruginosa UCBPP-PA14 (BioModels MODEL2106110001), a genome-scale metabolic model of Pseudomonas aeruginosa UCBPP-PA14. It holds 47 reactions and 82 genes.

1. fatty acid oxidation (Butanoyl-CoA )
   H2O + NAD + FAD + Butyryl-CoA <=> NADH + H+ + Acetoacetyl-CoA + FADH2  (cytosol)

2. Butanoyl-CoA:acetoacetate CoA-transferase, EC 2.8.3.8
   Butyryl-CoA + Acetoacetate <=> Butyrate + Acetoacetyl-CoA  (cytosol)
   Note: *DDP 8/11/20 BLASTn showed significant evidence, added as part of butryate metabolism. No gene name but position 3446881 to 3447254.

3. Butanoyl-CoA:acetate CoA-transferase, EC 2.8.3.8
   Acetate + Butyryl-CoA <=> Acetyl-CoA + Butyrate  (cytosol)
   Note: *DDP 8/11/20 BLASTn showed significant evidence, added as part of butryate metabolism. No gene name but position 3446881 to 3447254.

4. Acetyl-CoA:acetyl-CoA C-acetyltransferase, EC 2.3.1.9
   2 Acetyl-CoA => CoA + Acetoacetyl-CoA  (cytosol)
   Genes: PA14_13090 or paaJ [PA14_17880] or PA14_31530 or atoB [PA14_38630] or PA14_42090 or PA14_63250
   Note: *DDP 6/23/20 Making irreversible to fix L-valine and acetoacetate growth predictions *LJD 1/21/20 - Adding this reaction allows growth on L-lysine. For now including all six genes associated with this enzyme in an or statement for lack of more information

5. BKACE CoA transferase
   3-Dehydrocarnitine + Acetyl-CoA <=> Acetoacetate + BET-CoA + H+  (cytosol)
   Note: LJD 2/3/20 - Found literature evidence and evidence from putida model that Pseudomonas can convert 3-dehydrocarnitine to BET. Putida model has an extra intermediate reaction going from 3-dhc -> 3-dhc-coA -> bet-coA -> bet. Bastard et al 2014 (Nat Chem Biology) show PAO1 can go from 3-dhc -> bet-coA -> bet, which is what I included. These reactions do lack enzymatic and genetic evidence from that paper. Consider shifting to putida approach

6. BET thiolase
   BET-CoA + H2O <=> BET + CoA  (cytosol)
   Note: LJD 2/3/20 - Found literature evidence and evidence from putida model that Pseudomonas can convert 3-dehydrocarnitine to BET. Putida model has an extra intermediate reaction going from 3-dhc -> 3-dhc-coA -> bet-coA -> bet. Bastard et al 2014 (Nat Chem Biology) show PAO1 can go from 3-dhc -> bet-coA -> bet, which is what I included. These reactions do lack enzymatic and genetic evidence from that paper. Consider shifting to putida approach

7. O-Succinylbenzoate:CoA ligase (AMP-forming), EC 6.2.1.26
   ATP + CoA + H+ + Succinylbenzoate => PPi + AMP + Succinylbenzoyl-CoA  (cytosol)
   Genes: PA14_43610 or PA14_13110 or PA14_48600 or PA14_14060 or PA14_31470 or PA14_09660 or PA14_35940 or fadD1 [PA14_21370] or fadD2 [PA14_21340]
   Note: *JAB 12/08/14 - added a gene dupe for PA4198 in PA14

8. malonate decarboxylase, EC 4.1.1.88, 4.1.1.89
   H+ + Malonate => CO2 + Acetate  (cytosol)
   Genes: mdcA [PA14_02550] and mdcC [PA14_02570] and mdcD [PA14_02580] and mdcE [PA14_02590]

9. Enoyl-CoA hydratase, EC 4.2.1.-, 4.2.1.134, 4.2.1.17
   (S)-3-Hydroxyacyl-CoA <=> H2O + trans-2-Enoyl-CoA  (cytosol)
   Genes: foaA [PA14_25080] or fadB [PA14_42080]

10. Catalase, EC 1.11.1.6
   2 H2O2 => 2 H2O + O2  (cytosol)
   Genes: katA [PA14_09150] or katB [PA14_61040] or katE [PA14_36810]
   Note: *JAB 04/02/14 - closure prevents anaerobic O2 generation, unfortunately not biologically accurate Closed in the default model.

11. Superoxide dismutase, EC 1.15.1.1
   2 O2- => O2 + H2O2  (cytosol)
   Genes: sodB [PA14_56780] or sodM [PA14_58000]

12. carboxyphosphonoenolpyruvate phosphonomutase, EC 2.7.8.23
   Carboxyphosphonoenolpyruvate + 0.5 H2 <=> CO2 + (Hydroxyphosphinyl)pyruvate  (cytosol)
   Genes: prpB [PA14_53940]

13. arsenate reductase, EC 1.20.4.1
   Arsenate + glutaredoxin (reduced) <=> Arsenite + Glutaredoxin disulfide  (cytosol)
   Genes: PA14_51980

14. S-adenosylmethione:2-demethylmenaquinone methyltransferase, EC 2.1.1.163
   S-Adenosyl-L-methionine + 2dmmq7 => S-Adenosyl-homocysteine + mql7 + H+  (cytosol)
   Genes: menG [PA14_41640]

15. N-acetylmuramoyl-L-alanine amidase, EC 3.5.1.28
   H2O + N-Acetylmuramoyl-Ala <=> L-Alanine + N-Acetyl-D-muramoate  (cytosol)
   Genes: amiB [PA14_65370]

16. L-Alanine:3-oxopropanoate aminotransferase, EC 2.6.1.18
   L-Alanine + 3-Oxo-2-methylpropanoate <=> Pyruvate + L-3-Amino-isobutyrate  (cytosol)
   Genes: aptA [PA14_01620] or PA14_70160
   Note: LJD 2/6/20 - Added based on Kegg and Pseudomonas db evidence for partial valine degradation; directionality from SEED

17. protein_rxn
   0.037574 L-Cysteine + 0.055748 L-Tryptophan + 0.076901 L-Methionine + 0.081188 L-Histidine + 0.094418 L-Tyrosine + 0.098829 L-Asparagine + 0.10776 L-Lysine + 0.13212 L-Phenylalanine + 0.15583 L-Isoleucine + 0.15734 L-Threonine + 0.16033 L-Glutamine + 0.18965 L-Proline + 0.19864 L-Aspartate + 0.20723 L-Serine + 0.22687 L-Glutamate + 0.25557 L-Valine + 0.28443 L-Arginine + 0.31256 Glycine + 0.43461 L-Alanine + 0.46321 L-Leucine => Protein  (cytosol)
   Note: *DDP 11/17/20 - added to bin metabolites to protein required for growth

18. carbamate hydro-lyase, EC 4.2.1.104
   2 H+ + Carbamate => CO2 + NH3  (cytosol)
   Note: *DDP 8/12/20 removed SPONTANEOUS GPR *ASB 12/08/14 - changed gene name

19. delta-aminovalerate synthesis
   2 H2O + Piperideine <=> delta-aminovalerate + H+  (cytosol)

20. L-glutamate 5-semialdehyde dehydratase (spontaneous)
   L-Glutamate5-semialdehyde => H2O + H+ + 1-Pyrroline-5-carboxylate  (cytosol)

21. NH4OH dissociation
   H+ + NH4OH => H2O + NH3  (cytosol)
   Note: *JAB 04/05/14 - changed to forward only... seems more thermodynamically appropriate, may correct growth dependence on NH3

22. unknown enzyme
   H2O + beta-hydroxydecanoyl-beta-hydroxydecanoyl-S-CoA <=> CoA + 3-hydroxydecanoyl-3-hydroxydecanoate  (cytosol)

23. ATP maintenance requirement, EC 3.6.4.9
   H2O + ATP => ADP + Phosphate + H+  (cytosol)

24. N-Acetyl-L-glutamate-ABC transport, EC 7.4.2.1
   H2O [cytosol] + ATP [cytosol] + N-Acetyl-L-glutamate [extracellular] => H+ [cytosol] + N-Acetyl-L-glutamate [cytosol] + ADP [cytosol] + Phosphate [cytosol]
   Genes: gltL [PA14_46950] and gltK [PA14_46930] and gltJ [PA14_46920] and ybeJ [PA14_46910]
   Note: LJD 1/30/20 - From referenced paper, identified ABC transport that should impact entry of N-Acetyl-Glutamic Acid into the cell in PAO1. Found an orthologous PA14 gene for this transporters. Carried over the rest of the genes in the complex from rxn05155. Did not include second complex from rxn05155 because I could not find evidence to support. Ec-code from similar modelSEED reaction rxn05155

25. Na+/N-Acetyl-L-glutamate symport, EC 7.4.2.1
   Na+ [extracellular] + N-Acetyl-L-glutamate [extracellular] <=> N-Acetyl-L-glutamate [cytosol] + Na+ [cytosol]
   Genes: gltS [PA14_23160]
   Note: LJD 1/30/20 - From referenced paper, identified sodium transport systems that should both impact entry of N-Acetyl-Glutamic Acid into the cell in PAO1. Found an orthologous PA14 gene for this transporters.

26. methionyl aminopeptidase, EC 3.4.11.18
   H2O + gly-glu-L => L-Glutamate + Glycine  (cytosol)
   Genes: PA14_17050 or PA14_28590
   Note: LJD 1/21/20 - Adding this reaction to the model results in growth on Glycyl-L-Glutamic Acid; PA14_28590 is putative. Assuming OR GPR. KEGG and PDB both support GPR

27. methionyl aminopeptidase, EC 3.4.11.18
   H2O + gly-pro-L => L-Proline + Glycine  (cytosol)
   Genes: PA14_17050 or PA14_28590
   Note: LJD 1/21/20 - Adding this reaction to the model results in growth on Glycyl-L-Proline; PA14_28590 is putative. Assuming OR GPR. KEGG and PDB both support GPR

28. trans-4-Hydroxy-L-proline 2-epimerase, EC 5.1.1.8
   trans-4-Hydroxy-L-proline <=> cis-4-Hydroxy-D-proline  (cytosol)
   Genes: PA14_47840
   Note: LJD 1/31/20 - Found literature evidence of catabolism of trans-4-hydroxy-l-proline and addressing biolog need. Added 4 reactions to get from this carbon source to 2-oxoglutarate. Genes are PA14 orthologs from reference

29. cis-4-Hydroxy-D-proline:FAD oxidoreductase, EC 1.5.99.-
   cis-4-Hydroxy-D-proline + FAD => 1-Pyrroline-4-hydroxy-2-carboxylate + H+ + FADH2  (cytosol)
   Genes: PA14_47850 and PA14_47860
   Note: LJD 1/31/20 - Found literature evidence of catabolism of trans-4-hydroxy-l-proline and addressing biolog need. Reaction converting hydroxy-D-proline to 1-pyrroline-4-hydroxy-2-carboxylate has genetic evidence and an enzyme family, but the exact reaction is unknown. Based off of EC 1.5.99.13, created this reaction and used FAD as a proton acceptor. Made irreversible similar to rxn02946 in SEED which has an enzyme without PA14 support and produces hydrogen peroxide

30. 1-Pyrroline-4-hydroxy-2-carboxylate aminohydrolase (decyclizing), EC 3.5.4.22
   H2O + 1-Pyrroline-4-hydroxy-2-carboxylate + H+ => NH3 + 2,5-Dioxopentanoate  (cytosol)
   Genes: PA14_48000
   Note: LJD 1/31/20 - Found literature evidence of catabolism of trans-4-hydroxy-l-proline and addressing biolog need. Added 4 reactions to get from this carbon source to 2-oxoglutarate. Genes are PA14 orthologs from reference

31. 2,5-dioxopentanoate:NADP+ 5-oxidoreductase, EC 1.2.1.26
   H2O + NADP + 2,5-Dioxopentanoate <=> NADPH + 2-Oxoglutarate + 2 H+  (cytosol)
   Genes: PA14_48010 or PA14_36050
   Note: LJD 1/31/20 - Found literature evidence of catabolism of trans-4-hydroxy-l-proline and addressing biolog need. Added 4 reactions to get from this carbon source to 2-oxoglutarate. Genes are PA14 orthologs from reference and other genes associated with Ec-code in Kegg

32. Carnitine:NAD+ 3-oxidoreductase, EC 1.1.1.108
   NAD + Carnitine <=> NADH + H+ + 3-Dehydrocarnitine  (cytosol)
   Genes: PA14_71140
   Note: LJD 2/3/20 - Added based on literature evidence

33. dimethylglycine dehydrogenase, EC 1.5.8.4
   H2O + FAD + Dimethylglycine <=> Formaldehyde + Sarcosine + FADH2  (cytosol)
   Genes: PA14_71280 and PA14_71260
   Note: LJD 2/3/20 - Genetic evidence supports conversion of DMG to sarcosine; No enzymatic evidence yet; Unclear what substrates are, so I favored FAD/FADH2 from putida model over O2/H2O2 in existing SEED reactions

34. glycine oxidase, sarcosine, EC 1.4.3.19
   H2O + O2 + Sarcosine => H2O2 + Glyoxalate + Methanamine  (cytosol)
   Genes: PA14_51040 or PA14_45170 or PA14_39720 or PA14_14010 or PA14_60270 or PA14_44260 or PA14_19770 or PA14_67970 or ordL [PA14_28180] or PA14_06960 or PA14_47850 or PA14_44210 or PA14_19400 or PA14_70100 or hcnC [PA14_36310]

35. 5-Carboxymethyl-2-hydroxymuconate delta2,delta4-2-oxo,delta3-isomerase, EC 5.3.3.10
   5-Carboxymethyl-2-hydroxymuconate <=> 5-Carboxy-2-oxohept-3-enedioate  (cytosol)
   Genes: PA14_10610 or PA14_39100
   Note: LJD 2/5/20 - added kegg pathway for p-hydroxy phenyl acetic acid metabolism and associated GPRs; metacyc says irreversible but SEED said reversible. Sticking with SEED for now; GPR OR relationship

36. 5-Oxopent-3-ene-1,2,5-tricarboxylate carboxy-lyase, EC 4.1.1.68
   H+ + 5-Carboxy-2-oxohept-3-enedioate => CO2 + 2-Hydroxyhepta-2,4-dienedioate  (cytosol)
   Genes: PA14_10640 or PA14_10650
   Note: LJD 2/5/20 - added kegg pathway for p-hydroxy phenyl acetic acid metabolism and associated GPRs; seed says irreversible; Both genes are hypothetically related to EC 4.1.1.68, but left GPR as an OR relationship because I could not find evidence of them working together in KEGG or the pseudomonas database

37. 2,4-dihydroxyhept-2-enedioate hydro-lyase, EC 4.2.1.-
   H2O + 2-Hydroxyhepta-2,4-dienedioate <=> 2,4-Dihydroxyhept-2-enedioate  (cytosol)
   Genes: PA14_10590
   Note: LJD 2/5/20 - added kegg pathway for p-hydroxy phenyl acetic acid metabolism and associated GPRs; seed says reversible

38. 2,4-dihydroxyhept-2-ene-1,7-dioic acid aldolase, EC 4.1.2.52
   2,4-Dihydroxyhept-2-enedioate => 4-Oxobutanoate + Pyruvate  (cytosol)
   Genes: PA14_10570
   Note: LJD 2/5/20 - added kegg pathway for p-hydroxy phenyl acetic acid metabolism and associated GPRs; metacyc says reversible while seed has it written as irreversible and flipped; kept with seed and note bounds reflect the flipping

39. 2-methylpropanoyl-CoA:enzyme N6-(dihydrolipoyl)lysine S-(2-methylpropanoyl)transferase, EC 2.3.1.168
   Dihydrolipoamide + Isobutyryl-CoA <=> CoA + S-(2-Methylpropionyl)-dihydrolipoamide  (cytosol)
   Genes: PA14_35500
   Note: LJD 2/6/20 - Added based on Kegg and Pseudomonas db evidence for partial valine degradation; directionalilty from SEED

40. 2-Methyl-1-hydroxypropyl-ThPP transforming, EC 1.2.4.4
   Lipoamide + 2-Methyl-1-hydroxypropyl-TPP <=> TPP + S-(2-Methylpropionyl)-dihydrolipoamide  (cytosol)
   Genes: PA14_35520 and bkdA1 [PA14_35530]
   Note: LJD 2/6/20 - Added based on Kegg and Pseudomonas db evidence for partial valine degradation; directionalilty from SEED

41. 3-methyl-2-oxobutanoate dehydrogenase, EC 1.2.4.4
   TPP + H+ + 3-Methyl-2-oxobutanoate => CO2 + 2-Methyl-1-hydroxypropyl-TPP  (cytosol)
   Genes: PA14_35520 and bkdA1 [PA14_35530]
   Note: LJD 2/6/20 - Added based on Kegg and Pseudomonas db evidence for partial valine degradation; directionalilty from SEED

42. isobutyryl-CoA dehydrogenase, EC 1.3.8.1, 1.3.8.7
   FAD + Isobutyryl-CoA <=> FADH2 + Methacrylyl-CoA  (cytosol)
   Genes: PA14_66350 or PA14_31580 or PA14_35970 or PA14_44590 or PA14_49080 or PA14_51120 or PA14_52900 or PA14_66040
   Note: LJD 2/6/20 - Added based on Kegg and Pseudomonas db evidence for partial valine degradation; directionality from SEED; metacyc had irreversible forward

43. (S)-3-Hydroxyisobutyryl-CoA hydro-lyase, EC 4.2.1.17
   H2O + Methacrylyl-CoA <=> (S)-3-Hydroxyisobutyryl-CoA  (cytosol)
   Genes: PA14_19740 or foaA [PA14_25080] or PA14_40980 or PA14_41950 or fadB [PA14_42080]
   Note: LJD 2/6/20 - Added based on Kegg and Pseudomonas db evidence for partial valine degradation; directionalilty from SEED; GPR from Kegg

44. Peptidoglycan subunit synthesis P.putida KT2440
   Undecaprenyl-diphospho-N-acetylmuramoyl--N-acetylglucosamine-L-ala-D-glu-meso-2-6-diaminopimeloyl-D-ala-D-ala <=> Bactoprenyl diphosphate + Peptidoglycan polymer (n-1 subunits)  (cytosol)

45. rna_rxn
   0.10137 UMP + 0.10146 AMP + 0.19942 GMP + 0.19949 CMP => RNA  (cytosol)
   Note: *DDP 11/17/20 - added to bin metabolites to RNA required for growth

46. dna_rxn
   0.015972 dAMP + 0.015972 dTMP + 0.031422 dCMP + 0.031422 dGMP => DNA  (cytosol)
   Note: *DDP 11/17/20 - added to bin metabolites to DNA required for growth

47. lipid_rxn
   0.00037815 cardiolipin tetraoctadecanoyl + 0.00042166 Phosphatidylglycerol dioctadecanoyl + 0.0020692 phosphatidylethanolamine dioctadecanoyl + 0.0037982 Phosphatidylglycerol dihexadec-9-enoyl + 0.0041649 cardiolipin tetrahexadec-9-enoyl + 0.0078591 cardiolipin tetrahexadecanoyl + 0.011557 Phosphatidylglycerol dioctadec-11-enoyl + 0.011889 cardiolipin tetraoctadec-11-enoyl + 0.012557 Phosphatidylglycerol dihexadecanoyl + 0.020287 phosphatidylethanolamine dihexadec-9enoyl + 0.025523 Pseudomonas aeruginosa Lipid A + 0.047824 phosphatidylethanolamine dihexadecanoyl + 0.068198 phosphatidylethanolamine dioctadec-11-enoyl + 0.00053681 clpn170cyc + 0.00079222 pg170cyc + 0.00097843 clpn190cyc + 0.0013602 pe170cyc + 0.0015844 pg190cyc + 0.0030243 pe190cyc => Lipid  (cytosol)
   Note: *DDP 11/17/20 - added to bin metabolites to lipid required for growth

Genes: PA14_43610, PA14_13110, PA14_48600, PA14_14060, PA14_31470, PA14_09660, PA14_35940, fadD1, fadD2, mdcA, mdcC, mdcD, mdcE, PA14_51040, PA14_45170, PA14_39720, PA14_14010, PA14_60270, PA14_44260, PA14_19770, PA14_67970, ordL, PA14_06960, PA14_47850, PA14_44210, PA14_19400, PA14_70100, hcnC, foaA, fadB, katA, katB, katE, sodB, sodM, prpB, PA14_51980, menG, amiB, gltL, gltK, gltJ, ybeJ, gltS, PA14_17050, PA14_28590, PA14_47840, PA14_47860, PA14_48000, PA14_48010, PA14_36050, PA14_13090, paaJ, PA14_31530, atoB, PA14_42090, PA14_63250, PA14_71140, PA14_71280, PA14_71260, PA14_10610, PA14_39100, PA14_10640, PA14_10650, PA14_10590, PA14_10570, PA14_35520, bkdA1, PA14_35500, PA14_66350, PA14_31580, PA14_35970, PA14_44590, PA14_49080, PA14_51120, PA14_52900, PA14_66040, PA14_19740, PA14_40980, PA14_41950, aptA, PA14_70160